GABA Maintains the Proliferation of Progenitors in the Developing Chick Ciliary Marginal Zone and Non-Pigmented Ciliary Epithelium
GABA Maintains the Proliferation of Progenitors in the Developing Chick Ciliary Marginal Zone and Non-Pigmented Ciliary Epithelium. Henrik Ring, et al. PLoS One. 2012;7(5):e36874. PMC3348890, F6

Activation of GABAA receptors generates a depolarised plasma membrane and activation of L-type voltage-gated Ca2+ channels (VGCCs). The intracellular Ca2+ concentration increases and leads to up-regulation of immediate early genes . c-Fos and c-Jun form the Activator Protein-1 (AP-1) complex that represses the expression of cyclin-dependent protein kinase inhibitors (p27KIP1) and cyclin-cyclin dependent kinases (Cdks) are free to promote cell cycle progression. Growth factors work through the same pathway to stimulate the expression of immediate early genes.

Possible Homo sapiens genes, matched automatically to the figure's text: MAPK3, MAPK1, MAPK11, MAPK14, CDKN1B, MAPK13, MAPK10, MAPK8, MAPK12, MAPK9
